# ent-8alpha-hydroxylabd-13-en-15-yl diphosphate synthase
EC 4.2.1.173
Class: Lyases > Carbon-oxygen lyases > Hydro-lyases
Systematic name: geranylgeranyl-diphosphate hydro-lyase (ent-8alpha-hydroxylabd-13-en-15-yl diphosphate-forming)
Also called: SmCPS4

Reaction:
- ent-8alpha-hydroxylabd-13-en-15-yl diphosphate = geranylgeranyl diphosphate + H2O

Reactions in KEGG:
- ent-8alpha-Hydroxylabd-13-en-15-yl diphosphate <=> Geranylgeranyl diphosphate + H2O (R11820)

Substrates:
- ent-8alpha-hydroxylabd-13-en-15-yl diphosphate

Products:
- geranylgeranyl diphosphate; H2O

Pathways:
- Diterpenoid biosynthesis (map00904)
- Biosynthesis of secondary metabolites (map01110)

Comment:
- Isolated from the plant Salvia miltiorrhiza (red sage).

Orthologs:
- ent-8alpha-hydroxylabd-13-en-15-yl diphosphate synthase (CPS4, K22946)

History:
- EC 4.2.1.173 created 2017

References:
- Cui G et al. Functional Divergence of Diterpene Syntheses in the Medicinal Plant Salvia miltiorrhiza. Plant Physiol 169:1607-18 (2015) PMID:26077765
